# FapR regulon

Organism: Bacillus clausii KSM-K16
Source: RegPrecise 3
Regulator type: Transcription factor
Regulation mode: repressor
Size: 8 genes in 3 operons
Method: comparative genomics reconstruction; positions are relative to the first gene's start codon

Regulated operons:
Operon fabHA-fabF
  Site: GATCAGGTACTAATTT at -53 (score 4.4)
  fabHA (ABC2547): 3-oxoacyl-[acyl-carrier-protein] synthase, KASIII (EC 2.3.1.41)
  fabF (ABC2546): 3-oxoacyl-[acyl-carrier-protein] synthase, KASII (EC 2.3.1.41)
Operon fapR-plsX-fabD-fabG-acpA
  Site: GTCTTAGTACCTAGTC at -57 (score 4.7)
  fapR (ABC2304): Transcriptional regulator of fatty acid biosynthesis
  plsX (ABC2303): Fatty acid/phospholipid synthesis protein
  fabD (ABC2302): Malonyl CoA-acyl carrier protein transacylase (EC 2.3.1.39)
  fabG (ABC2301): 3-oxoacyl-[acyl-carrier protein] reductase (EC 1.1.1.100)
  acpA (ABC2300): Acyl carrier protein
Operon fabI
  Site: CTATTAGTACCTGATA at -37 (score 4.3)
  fabI (ABC2517): Enoyl-[acyl-carrier-protein] reductase [NADH] (EC 1.3.1.9)

Biological process: Fatty acid biosynthesis
Effector: Malonyl-CoA
Regulator family: FapR
Regulator locus tag: ABC2304
Regulog: FapR - Bacillales
